# GCHFR
Type: protein
Organism: Homo sapiens
Identifier: P30047
Protein name: GTP cyclohydrolase 1 feedback regulatory protein

Curated causal relations that act on it:
1. sapropterin (small molecule) up-regulates the activity of GCHFR by chemical activation.
  Evidence (PMID 11361142; Homo sapiens): The enzyme activity of GTP cyclohydrolase I is controlled by a regulatory protein for this enzyme, GFRP, which is a pentamer of identical subunits. GFRP mediates feedback inhibition of GTP cyclohydrolase I activity by BH4, and the inhibition by BH4 is reversed by phenylalanine
2. phenylalanine (small molecule) down-regulates the activity of GCHFR by chemical inhibition.
  Evidence (PMID 11361142; Homo sapiens): The enzyme activity of GTP cyclohydrolase I is controlled by a regulatory protein for this enzyme, GFRP, which is a pentamer of identical subunits. GFRP mediates feedback inhibition of GTP cyclohydrolase I activity by BH4, and the inhibition by BH4 is reversed by phenylalanine